L-lysine degradation via saccharopine pathway in Staphylococcus aureus (strain NCTC 8325 / PS 47)

Class: Amino-acid degradation

Sub-pathway: glutaryl-CoA from L-lysine
Step 6 of 6: Dihydrolipoyllysine-residue succinyltransferase component of 2-oxoglutarate dehydrogenase complex, gene odhB (SAOUHSC_01416), UniProt Q2FYM2, EC 2.3.1.61
  N(6)-[(R)-dihydrolipoyl]-L-lysyl-[protein] + succinyl-CoA = N(6)-[(R)-S(8)-succinyldihydrolipoyl]-L-lysyl-[protein] + CoA [RHEA:15213]
  Cofactors: (R)-lipoate
